ModelSEED model template for mycobacteria. Each reaction is followed by the functional roles that bring it into a model.

2 H+ + 2 O2- => O2 + H2O2 (rxn00206; conditional)
  requires: Manganese superoxide dismutase (EC 1.15.1.1) OR Superoxide dismutase [Fe] (EC 1.15.1.1) OR Superoxide dismutase [Cu-Zn] precursor (EC 1.15.1.1) OR Superoxide dismutase [Mn] (EC 1.15.1.1) OR Superoxide dismutase [Cu-Zn] (EC 1.15.1.1)

These steps belong to the pathway Dormancy and Sporulation.